MNXR179501: RXN-7679

Reaction: 7(1)-hydroxychlorophyll a (MNXM1107679) + NADP(+) (MNXM5) + H2O (WATER) = chlorophyll a (MNXM1108239) + H(+) (MNXM1) + O2 (MNXM735438) + NADPH (MNXM738702)
Mass and charge balanced.
Compounds:
- 7(1)-hydroxychlorophyll a (MNXM1107679; chebi:76032), C55H72MgN4O6, charge 0, SMILES C=CC1=C2C=C3C(CO)=C(CC)C4=[N+]3[Mg-2]35N2C(=C1C)C=C1[C@@H](C)[C@H](CCC(=O)OC/C=C(\C)CCC[C@H](C)CCC[C@H](C)CCCC(C)C)C(=[N+]13)C1=C2C(=C(C)C(=C4)N25)C(=O)[C@@H]1C(=O)OC
- NADP(+) (MNXM5; chebi:58349), C21H25N7O17P3, charge -3, SMILES NC(=O)C1=CC=C[N+]([C@@H]2O[C@H](COP(=O)([O-])OP(=O)([O-])OC[C@H]3O[C@@H](N4C=NC5=C4N=CN=C5N)[C@H](OP(=O)([O-])[O-])[C@@H]3O)[C@@H](O)[C@H]2O)=C1
- H2O (WATER; mnx:WATER), H2O, charge 0, SMILES [H]O[H]
- chlorophyll a (MNXM1108239; chebi:18230), C55H72MgN4O5, charge 0, SMILES C=CC1=C2C=C3C(C)=C(CC)C4=[N+]3[Mg-2]35N2C(=C1C)C=C1[C@@H](C)[C@H](CCC(=O)OC/C=C(\C)CCC[C@H](C)CCC[C@H](C)CCCC(C)C)C(=[N+]13)C1=C2C(=C(C)C(=C4)N25)C(=O)[C@@H]1C(=O)OC
- H(+) (MNXM1; mnx:PROTON), H, charge 1, SMILES [H+]
- O2 (MNXM735438; chebi:15379), O2, charge 0, SMILES O=O
- NADPH (MNXM738702; chebi:57783), C21H26N7O17P3, charge -4, SMILES NC(=O)C1=CN([C@@H]2O[C@H](COP(=O)([O-])OP(=O)([O-])OC[C@H]3O[C@@H](N4C=NC5=C4N=CN=C5N)[C@H](OP(=O)([O-])[O-])[C@@H]3O)[C@@H](O)[C@H]2O)C=CC1

The same reaction in each source database:
- ModelSEED rxn30918 (RXN-7679; reac_964): H2O + NADP + 7(1)-Hydroxychlorophyll a = NADPH + O2 + H+ + Chlorophyll a
